Klhl14 (MGI:MGI:1921249)
Organism: Mus musculus
Type: Gene Ontology causal activity model

Annotated activities:
- Klhl14 has protein binding; input Tor1a; occurs in cerebellum [PMID 19535332]
Other statements:
- Klhl14 (located in endoplasmic reticulum) [GO_REF:0000008]
- Klhl14 (located in neuron projection) [PMID 19535332]
- Klhl14 (located in neuronal cell body) [PMID 19535332]